EC 3.1.3.8: 3-phytase (BRENDA) (part 2 of 16)
Reaction: myo-inositol hexakisphosphate + H2O = 1D-myo-inositol 1,2,4,5,6-pentakisphosphate + phosphate

Kerovuo, J.; Lauraeus, M.; Nurminen, P.; Kalkkinen, N.; Apajalahti, J. Isolation, characterization, molecular gene cloning, and sequencing of a novel phytase from Bacillus subtilis (1998), Appl. Environ. Microbiol., 64, 2079-2085.
Organisms: Bacillus subtilis, Bacillus subtilis VTT E-68013
Substrates and products: ADP + H2O -> ? (75% of the activity with myo-inositol hexakisphosphate) [Bacillus subtilis, Bacillus subtilis VTT E-68013]; ATP + H2O -> ? (50% of the activity with myo-inositol hexakisphosphate) [Bacillus subtilis, Bacillus subtilis VTT E-68013]; myo-inositol hexakisphosphate + H2O -> 1-L-myo-inositol 1,2,4,5,6-pentakisphosphate + myo-inositol-1,2,5,6 tetrakisphosphate + phosphate [Bacillus subtilis, Bacillus subtilis VTT E-68013]
Metals and ions: Ca2+ (required) [Bacillus subtilis]
Inhibitors (-): EDTA [Bacillus subtilis]
Specific activity: 29 µmol/min/mg [Bacillus subtilis]
Subunits: x * 43000, SDS-PAGE [Bacillus subtilis]
Molecular weight: 43000 Da (x * 43000, SDS-PAGE) [Bacillus subtilis]
pH optimum: 7 (at 55°C) [Bacillus subtilis]
pH range: 5.5-7.5 (pH 5.5: about 35% of maximal activity, pH 7.5: about 95% of maximal activity) [Bacillus subtilis]
Temperature optimum: 55 °C [Bacillus subtilis]
Stability: Ca2+ is required for stability [Bacillus subtilis]

Tambe, S.M.; Kaklij, G.S.; Kelkar, S.M.; Parekh, L.J. Two distinct molecular forms of phytase from Klebsiella aerogenes: evidence for unusually small active enzyme peptide (1994), J. Ferment. Bioeng., 77, 23-27.
Organisms: Klebsiella aerogenes
Protein: The enzyme may be a 3-phytase (EC 3.1.3.8), or a 4-phytase (synonym 6-phytase, EC 3.1.3.26). The product of the hydrolysis of myo-inositol hexakisphosphate to 1D-myo-inositol 1,2,4,5,6-pentakisphosphate or alternatively 1D-myo-inositol 1,2,3,5,6-pentakisphosphate has not been identified.; a low molecular weight form and a high molecular weight form
Substrates and products: myo-inositol hexakisphosphate + H2O -> 1-L-myo-inositol 1,2,4,5,6-pentakisphosphate + myo-inositol-1,2,5,6 tetrakisphosphate + phosphate
KM: 0.062 mM for myo-inositol hexakisphosphate (high molecular weight form); 0.114 mM for myo-inositol hexakisphosphate (low molecular weight form)
Molecular weight: 12800 Da (low molecular weight form, gel filtration); 700000 Da (high molecular weight form, gel filtration)
pH optimum: 4.5 (high molecular weight form); 5.2 (low molecular weight form)
Thermal stability: thermal stability of the high molecular weight form and the low molecular weight form

Yanke, L.J.; Selinger, L.B.; Cheng, K.J. Phytase activity of Selenomonas ruminantium: a preliminary characterization (1999), Lett. Appl. Microbiol., 29, 20-25.
Organisms: Selenomonas ruminantium, Selenomonas ruminantium JY35
Protein: The enzyme may be a 3-phytase (EC 3.1.3.8), or a 4-phytase (synonym 6-phytase, EC 3.1.3.26). The product of the hydrolysis of myo-inositol hexakisphosphate to 1D-myo-inositol 1,2,4,5,6-pentakisphosphate or alternatively 1D-myo-inositol 1,2,3,5,6-pentakisphosphate has not been identified. [Selenomonas ruminantium]
Substrates and products: myo-inositol hexakisphosphate + H2O -> 1-L-myo-inositol 1,2,4,5,6-pentakisphosphate + myo-inositol-1,2,5,6 tetrakisphosphate + phosphate [Selenomonas ruminantium, Selenomonas ruminantium JY35]
Metals and ions: Pb2+ (5 mM, enhances activity) [Selenomonas ruminantium]
Inhibitors (-): citrate [Selenomonas ruminantium]; Cu2+ (5 mM) [Selenomonas ruminantium]; Fe2+ (5 mM) [Selenomonas ruminantium]; Fe3+ (5 mM) [Selenomonas ruminantium]; Hg2+ (5 mM) [Selenomonas ruminantium]; Zn2+ (5 mM) [Selenomonas ruminantium]
Subunits: x * 46000, SDS-PAGE [Selenomonas ruminantium]
Molecular weight: 46000 Da (x * 46000, SDS-PAGE) [Selenomonas ruminantium]
pH optimum: 4-5.5 [Selenomonas ruminantium]
Temperature optimum: 50-55 °C [Selenomonas ruminantium]

Shieh, T.R.; Ware, J.H. Survey of microorganisms for the production of extracellular phytase (1968), Appl. Microbiol., 16, 1348-1351.
Organisms: Aspergillus awamori, Aspergillus carbonarius, Aspergillus ficuum, Aspergillus ficuum K, Aspergillus ficuum NRRL 3135, Aspergillus ficuum WB 320, Aspergillus ficuum WB 364, Aspergillus ficuum WB 4016, Aspergillus ficuum WB 4541, Aspergillus ficuum WB4781, Aspergillus ficuum X, Aspergillus terreus, Aspergillus flavus, Aspergillus versicolor, Aspergillus niger, Aspergillus niger NRRL 326, Aspergillus niger NRRL 330, Aspergillus niger NRRL 372, Aspergillus niger NRRL 4361, Aspergillus niger NRRL337, Aspergillus niger NRRL372, Aspergillus phoenicis, Aspergillus tubingensis, Aspergillus tubingensis NRRL 4875
Protein: The enzyme may be a 3-phytase (EC 3.1.3.8), or a 4-phytase (synonym 6-phytase, EC 3.1.3.26). The product of the hydrolysis of myo-inositol hexakisphosphate to 1D-myo-inositol 1,2,4,5,6-pentakisphosphate or alternatively 1D-myo-inositol 1,2,3,5,6-pentakisphosphate has not been identified.; ATCC 11382 and ATCC 11358 [Aspergillus awamori]; The enzyme may be a 3-phytase (EC 3.1.3.8), or a 4-phytase (synonym 6-phytase, EC 3.1.3.26). The product of the hydrolysis of myo-inositol hexakisphosphate to 1D-myo-inositol 1,2,4,5,6-pentakisphosphate or alternatively 1D-myo-inositol 1,2,3,5,6-pentakisphosphate has not been identified.; NRRL 4875 and PCC 104 [Aspergillus carbonarius]; The enzyme may be a 3-phytase (EC 3.1.3.8), or a 4-phytase (synonym 6-phytase, EC 3.1.3.26). The product of the hydrolysis of myo-inositol hexakisphosphate to 1D-myo-inositol 1,2,4,5,6-pentakisphosphate or alternatively 1D-myo-inositol 1,2,3,5,6-pentakisphosphate has not been identified. [Aspergillus flavus, Aspergillus versicolor]; NRRL 4361; strain ATCC 9142; NRRL 326; strain ATCC 10864; japonicus saito ATCC 1034; NRRL372; strain van Tieghem; NRRL 372; NRRL337; NRRL 330; var. cinnamoneum NRRL 348 [Aspergillus niger]; NRRL 326 [Aspergillus niger NRRL 326]; NRRL 330 [Aspergillus niger NRRL 330]; NRRL 372 [Aspergillus niger NRRL 372]; NRRL 4361 [Aspergillus niger NRRL 4361]; NRRL337 [Aspergillus niger NRRL337]; NRRL372 [Aspergillus niger NRRL372]; The enzyme may be a 3-phytase (EC 3.1.3.8), or a 4-phytase (synonym 6-phytase, EC 3.1.3.26). The product of the hydrolysis of myo-inositol hexakisphosphate to 1D-myo-inositol 1,2,4,5,6-pentakisphosphate or alternatively 1D-myo-inositol 1,2,3,5,6-pentakisphosphate has not been identified.; ATCC 11362 [Aspergillus phoenicis]; The enzyme may be a 3-phytase (EC 3.1.3.8), or a 4-phytase (synonym 6-phytase, EC 3.1.3.26). The product of the hydrolysis of myo-inositol hexakisphosphate to 1D-myo-inositol 1,2,4,5,6-pentakisphosphate or alternatively 1D-myo-inositol 1,2,3,5,6-pentakisphosphate has not been identified.; NRRL 4875 [Aspergillus tubingensis]; NRRL 4875 [Aspergillus tubingensis NRRL 4875]
Natural substrates and products: the enzyme production is strongly repressed by inorganic phosphates and requires a high carbon to phosphorus ratio in the medium [Aspergillus niger, Aspergillus niger NRRL 4361, Aspergillus niger NRRL 326, Aspergillus niger NRRL 330, Aspergillus niger NRRL 372, Aspergillus niger NRRL337, Aspergillus niger NRRL372]
Substrates and products: myo-inositol hexakisphosphate + H2O -> 1-L-myo-inositol 1,2,4,5,6-pentakisphosphate + myo-inositol-1,2,5,6 tetrakisphosphate + phosphate [Aspergillus niger, Aspergillus flavus, Aspergillus terreus, Aspergillus phoenicis, Aspergillus awamori, Aspergillus carbonarius, Aspergillus ficuum, Aspergillus tubingensis, Aspergillus versicolor, Aspergillus niger NRRL 4361, Aspergillus niger NRRL 326, Aspergillus ficuum WB 4541, Aspergillus tubingensis NRRL 4875, Aspergillus ficuum WB 4016, Aspergillus niger NRRL 330, Aspergillus ficuum X, Aspergillus ficuum K, Aspergillus niger NRRL 372, Aspergillus ficuum WB 320, Aspergillus ficuum WB 364, Aspergillus niger NRRL337, Aspergillus ficuum NRRL 3135, Aspergillus niger NRRL372, Aspergillus ficuum WB4781]
Localisation: extracellular [Aspergillus niger, Aspergillus terreus, Aspergillus ficuum]

Yamamoto, S.; Minoda, Y.; Yamada, K. Chemical and physicochemical properties of phytase from Aspergillus terreus (1972), Agric. Biol. Chem., 36, 2097-2103.
Organisms: Aspergillus terreus
Substrates and products: myo-inositol hexakisphosphate + H2O -> 1-L-myo-inositol 1,2,4,5,6-pentakisphosphate + myo-inositol-1,2,5,6 tetrakisphosphate + phosphate
Post-translational modification: side-chain modification (glycoprotein); side-chain modification (glycoprotein contains mannose, galactose and a small amount of inositol)
Subunits: hexamer (6 * 37000, gel filtration of the enzyme in a 6 M guanidine hydrochloride solution)
Molecular weight: 37000 Da (6 * 37000, gel filtration of the enzyme in a 6 M guanidine hydrochloride solution); 214000 Da (low speed sedimentation without reaching equilibrium); 220000-230000 Da (gel filtration)

Yamada, K.; Minoda, Y.; Yamamoto, S. Phytase from Aspergillus terreus. Part I. Production and some general properties of the enzyme (1968), Agric. Biol. Chem., 32, 1275-1282.
Organisms: Aspergillus terreus, Aspergillus terreus 9A1
Substrates and products: myo-inositol hexakisphosphate + H2O -> 1-L-myo-inositol 1,2,4,5,6-pentakisphosphate + myo-inositol-1,2,5,6 tetrakisphosphate + phosphate [Aspergillus terreus, Aspergillus terreus 9A1]
pH optimum: 4.5 [Aspergillus terreus]
pH range: 3.5-6 (pH 3.5: about 50% of maximal activity, pH 6.0: about 30% of maximal activity) [Aspergillus terreus]
Temperature optimum: 70 °C [Aspergillus terreus]
pH stability: 1.2-9 (4°C, 40 h, stable) [Aspergillus terreus]
Thermal stability: 30 °C (pH 4.5, 20 min, stable) [Aspergillus terreus]; 40 °C (pH 4.5, 20 min, about 5% loss of activity) [Aspergillus terreus]; 50 °C (pH 4.5, 20 min, about 10% loss of activity) [Aspergillus terreus]; 60 °C (pH 4.5, 20 min, about 15% loss of activity) [Aspergillus terreus]; 70 °C (pH 4.5, 20 min, about 80% loss of activity) [Aspergillus terreus]

Youssef, K.A.; Ghareib, M.; Nour el Dein, M.M. Purification and general properties of extracellular phytase from Aspergillus flaviceps (1987), Zentralbl. Mikrobiol., 142, 397-402.
Organisms: Aspergillus flavipes
Protein: The enzyme may be a 3-phytase (EC 3.1.3.8), or a 4-phytase (synonym 6-phytase, EC 3.1.3.26). The product of the hydrolysis of myo-inositol hexakisphosphate to 1D-myo-inositol 1,2,4,5,6-pentakisphosphate or alternatively 1D-myo-inositol 1,2,3,5,6-pentakisphosphate has not been identified.
Substrates and products: myo-inositol hexakisphosphate + H2O -> 1-L-myo-inositol 1,2,4,5,6-pentakisphosphate + myo-inositol-1,2,5,6 tetrakisphosphate + phosphate
Metals and ions: Ca2+ (activates); Mn2+ (activates); Zn2+ (activates)
Inhibitors (-): 2,4-dinitrophenol; arsenate; arsenite; azide; EDTA; F-; Hg2+; iodoacetic acid; phloridzin; Tartrate
KM: 0.63 mM for myo-inositol hexakisphosphate
Localisation: extracellular
Post-translational modification: no modification (no carbohydrate and phosphorus)
pH optimum: 5.6
pH range: 4-8 (pH 4.0: about 50% of maximal activity, pH 8.0: about 25% of maximal activity)
Temperature optimum: 37 °C
Temperature range: 30-45 °C (30°C: about 55% of maximal activity, 45°C: about 35% of maximal activity)
pH stability: 5-6.8 (37°C, 10 min, stable)
Thermal stability: 45 °C (20 min, about 50% loss of activity, 60 min, 84.4% loss of activity)
Storage: 4°C, 0.05 M Tris-HCl, pH 8.2, stable for 8 weeks

Ghareib, M.; Youssef, K.A.; Nour el Dein, M.M. Isolation and characterization of intracellular phytase from Macrophormina physeolina (1988), Zentralbl. Mikrobiol., 143, 397-403.
Organisms: Macrophomina phaseolina
Protein: The enzyme may be a 3-phytase (EC 3.1.3.8), or a 4-phytase (synonym 6-phytase, EC 3.1.3.26). The product of the hydrolysis of myo-inositol hexakisphosphate to 1D-myo-inositol 1,2,4,5,6-pentakisphosphate or alternatively 1D-myo-inositol 1,2,3,5,6-pentakisphosphate has not been identified.; tassi
Substrates and products: myo-inositol hexakisphosphate + H2O -> 1-L-myo-inositol 1,2,4,5,6-pentakisphosphate + myo-inositol-1,2,5,6 tetrakisphosphate + phosphate
Metals and ions: Ca2+ (activates); K+ (activates); Zn2+ (activates)
Inhibitors (-): 2,4-dinitrophenol; arsenate; arsenite; azide; EDTA; F-; Hg2+; iodoacetic acid; phloridzin; Tartrate; Zn2+
KM: 0.91 mM for myo-inositol hexakisphosphate
pH optimum: 5.6
Temperature optimum: 35 °C
pH stability: 5.5-7 (10 min, stable)
Thermal stability: 45 °C (60 min, about 95% loss of activity)
Storage: 4°C, 0.05 M Tris-HCL buffer, pH 8.2,36% loss of activity after 2 weeks
Organic solvents: high resistance to the denaturing effect of organic solvents

Powar, V.K.; Jagannathan, V. Purification and properties of phytate-specific phosphatase from Bacillus subtilis (1982), J. Bacteriol., 151, 1102-1108.
Organisms: Bacillus subtilis
Substrates and products: myo-inositol hexakisphosphate + H2O -> 1-L-myo-inositol 1,2,4,5,6-pentakisphosphate + myo-inositol-1,2,5,6 tetrakisphosphate + phosphate
Metals and ions: Ca2+ (required)
Inhibitors (-): Ba2+; Borate; Cd2+; EDTA; Hg2+; Sr2+
KM: 0.05 mM for myo-inositol hexakisphosphate (at pH 7.5); 0.06 mM for myo-inositol hexakisphosphate (at pH 6.5); 0.1 mM for myo-inositol hexakisphosphate (at pH 6); 0.15 mM for myo-inositol hexakisphosphate (at pH 5.5)
Specific activity: 8.53 µmol/min/mg
Post-translational modification: no modification (the enzyme contains no carbohydrate or inositol)
pH optimum: 7-7.5
Stability: elastase, no effect; papain, no effect; trypsin, no effect; urea, 8 M, 0°C, 10 h, unaffected

Han, Y.W.; Gallagher, D.J.; Wilfred, A.G. Phytase production by Aspergilus ficuum on semisolid substrate (1987), J. Ind. Microbiol., 2, 195-200.
Organisms: Aspergillus ficuum
Natural substrates and products: high levels of phosphorous in the growth medium inhibit phytase synthesis, effect is larger in semisolid medium than in liquid medium
Substrates and products: myo-inositol hexakisphosphate + H2O -> 1-L-myo-inositol 1,2,4,5,6-pentakisphosphate + myo-inositol-1,2,5,6 tetrakisphosphate + phosphate

Ullah, A.H.J.; Gibson, D.M. Extracellular phytase (E.C. 3.1.3.8) from Aspergillus ficuum NRRL 3135: purification and characterization (1987), Prep. Biochem., 17, 63-91.
Organisms: Aspergillus ficuum, Aspergillus ficuum NRRL 3135
Substrates and products: 4-nitrophenyl phosphate + H2O -> 4-nitrophenol + phosphate [Aspergillus ficuum, Aspergillus ficuum NRRL 3135]; myo-inositol hexakisphosphate + H2O -> 1-L-myo-inositol 1,2,4,5,6-pentakisphosphate + myo-inositol-1,2,5,6 tetrakisphosphate + phosphate [Aspergillus ficuum, Aspergillus ficuum NRRL 3135]
KM: 0.04 mM for myo-inositol hexakisphosphate [Aspergillus ficuum]; 0.265 mM for 4-nitrophenyl phosphate [Aspergillus ficuum]
kcat: 104 s-1 for 4-nitrophenyl phosphate [Aspergillus ficuum]; 220 s-1 for myo-inositol hexakisphosphate [Aspergillus ficuum]
Localisation: extracellular [Aspergillus ficuum]
Post-translational modification: side-chain modification (glycoprotein) [Aspergillus ficuum]
Subunits: monomer (1 * 85000-100000, SDS-PAGE) [Aspergillus ficuum]
Molecular weight: 90000 Da (gel filtration) [Aspergillus ficuum]
pH optimum: 2.2 (and a second optimum which is higher at pH 5.0-5.5) [Aspergillus ficuum]; 5-5.5 (and a second optimum which is lower at pH 2.2) [Aspergillus ficuum]
pH range: 2-6 (pH 2.0: about 65% of maximal activity, pH 6.0: about 85% of maximal activity) [Aspergillus ficuum]
Temperature optimum: 58 °C [Aspergillus ficuum]
Temperature range: 37-61 °C (about 45% of maximal activity at 37°C and at 61°C) [Aspergillus ficuum]
Thermal stability: 68 °C (10 min, 60% loss of activity) [Aspergillus ficuum]
Storage: -20°C, pH 4.3, 5% v/v glycerol, 2 mM 2-mercaptoethanol, 1.7 mg/ml protein, stable for months [Aspergillus ficuum]

Howson, S.J.; Davis, R.P. Production of phytate-hydrolysing enzyme by some fungi (1983), Enzyme Microb. Technol., 5, 377-382.
Organisms: Aspergillus ficuum, Aspergillus ficuum NRRL 3135
Substrates and products: myo-inositol hexakisphosphate + H2O -> 1-L-myo-inositol 1,2,4,5,6-pentakisphosphate + myo-inositol-1,2,5,6 tetrakisphosphate + phosphate [Aspergillus ficuum, Aspergillus ficuum NRRL 3135]
Inhibitors (-): phosphate [Aspergillus ficuum]
Localisation: extracellular [Aspergillus ficuum]
pH optimum: 2 (and a second optimum at pH 5.5) [Aspergillus ficuum]; 5.5 (and a second optimum at pH 2.0) [Aspergillus ficuum]
Temperature optimum: 55 °C [Aspergillus ficuum]
Temperature range: 45-65 °C (45°C: about 40% of maximal activity, 60°C: about 60% of maximal activity) [Aspergillus ficuum]

Li, J.; Hegeman, C.E.; Hanlon, R.W.; Lacy, G.H.; Denbow, D.M.; Grabau, E.A. Secretion of active recombinant phytase from soybean cell-suspension cultures (1997), Plant Physiol., 114, 1103-1111.
Organisms: Aspergillus niger
Substrates and products: myo-inositol hexakisphosphate + H2O -> 1-L-myo-inositol 1,2,4,5,6-pentakisphosphate + myo-inositol-1,2,5,6 tetrakisphosphate + phosphate
pH optimum: 3 (at 58°C, and a second optimum at pH 5.5); 5.5 (at 58°C, and a second optimum at pH 3.0)
Temperature optimum: 58 °C (at pH 5.5); 63 °C (at pH 5.0); 66 °C (at pH 4.5)
Thermal stability: 63 °C (10 min, 10% loss of the activity of the recombinant phytase, 25% loss of the activity of the fungal enzyme)
Storage: 4°C, stable for 2 months
Cloning: expression in Glycine max, inserted into soybean transformation plasmid under control of constitutive and seed-specific promoters

Ullah, A.H.J.; Sethumadhavan, K.; Mullaney, E.J.; Ziegelhoffer, T.; Austin-Phillips, S. Characterization of recombinant fungal phytase (phyA) expressed in tobacco leaves (1999), Biochem. Biophys. Res. Commun., 264, 201-206.
Organisms: Aspergillus ficuum
Substrates and products: myo-inositol hexakisphosphate + H2O -> 1-L-myo-inositol 1,2,4,5,6-pentakisphosphate + myo-inositol-1,2,5,6 tetrakisphosphate + phosphate
Inhibitors (-): myo-inositol hexasulfate; Phenylglyoxal
KM: 0.027 mM for myo-inositol hexakisphosphate (native fungal enzyme); 0.065 mM for myo-inositol hexakisphosphate (recombinant enzyme)
kcat: 348 s-1 for myo-inositol hexakisphosphate (native fungal enzyme); 360 s-1 for myo-inositol hexakisphosphate (recombinant enzyme)
Post-translational modification: side-chain modification (glycoprotein)
pH optimum: 4 (recombinant enzyme)
Temperature optimum: 58 °C (recombinant and native enzyme)
Cloning: expression in Nicotiana tabacum leaves
Purification: recombinant enzyme

Ullah, A.H.J.; Cummins, B.J. Immobilization of Aspergillus ficuum extracellular phytase on fractogel (1987), Biotechnol. Appl. Biochem., 9, 380-388.
Organisms: Aspergillus ficuum
Substrates and products: myo-inositol hexakisphosphate + H2O -> 1-L-myo-inositol 1,2,4,5,6-pentakisphosphate + myo-inositol-1,2,5,6 tetrakisphosphate + phosphate
KM: 0.135 mM for myo-inositol hexakisphosphate (immobilized enzyme); 1 mM for myo-inositol hexakisphosphate (immobilized enzyme)
kcat: turnover number of immobilized enzyme
Localisation: extracellular
pH optimum: 2.5 (and a second optimum which is higher at pH 5.0); 5 (and a second optimum which is lower at pH 2.5)
Temperature optimum: 65 °C (immobilized enzyme)
Temperature range: 35-70 °C (30°C: about 45% of maximal activity, 70°C: about 55% of maximal activity)
Thermal stability: immobilized enzyme has higher thermal stability as the untreated enzyme; 70 °C (30 min, 3.3% loss of activity)
Storage: 45 days, no significant loss of activity

Lim, D.; Golovan, S.; Forsberg, C.W.; Jia, Z. Crystal structure of Escherichia coli phytase and its complex with phytate (2000), Nat. Struct. Biol., 7, 108-113.
Organisms: Escherichia coli
Protein: The enzyme may be a 3-phytase (EC 3.1.3.8), or a 4-phytase (synonym 6-phytase, EC 3.1.3.26). The product of the hydrolysis of myo-inositol hexakisphosphate to 1D-myo-inositol 1,2,4,5,6-pentakisphosphate or alternatively 1D-myo-inositol 1,2,3,5,6-pentakisphosphate has not been identified.
Substrates and products: myo-inositol hexakisphosphate + H2O -> 1-L-myo-inositol 1,2,4,5,6-pentakisphosphate + myo-inositol-1,2,5,6 tetrakisphosphate + phosphate

Ha, N.C.; Kim, Y.O.; Oh, T.K.; Oh, B.H. Preliminary X-ray crystallographic analysis of a novel phytase from a Bacillus amyloliquefaciens strain (1999), Acta Crystallogr. Sect. D, 55, 691-693.
Organisms: Bacillus amyloliquefaciens
Protein: The enzyme may be a 3-phytase (EC 3.1.3.8), or a 4-phytase (synonym 6-phytase, EC 3.1.3.26). The product of the hydrolysis of myo-inositol hexakisphosphate to 1D-myo-inositol 1,2,4,5,6-pentakisphosphate or alternatively 1D-myo-inositol 1,2,3,5,6-pentakisphosphate has not been identified.
Substrates and products: myo-inositol hexakisphosphate + H2O -> 1-L-myo-inositol 1,2,4,5,6-pentakisphosphate + myo-inositol-1,2,5,6 tetrakisphosphate + phosphate

Jia, Z.; Golovan, S.; Ye, Q.; Forsberg, C.W. Purification, crystallization and preliminary X-ray analysis of the Escherichia coli phytase (1998), Acta Crystallogr. Sect. D, 54, 647-649.
Organisms: Escherichia coli
Protein: The enzyme may be a 3-phytase (EC 3.1.3.8), or a 4-phytase (synonym 6-phytase, EC 3.1.3.26). The product of the hydrolysis of myo-inositol hexakisphosphate to 1D-myo-inositol 1,2,4,5,6-pentakisphosphate or alternatively 1D-myo-inositol 1,2,3,5,6-pentakisphosphate has not been identified.
Substrates and products: myo-inositol hexakisphosphate + H2O -> 1-L-myo-inositol 1,2,4,5,6-pentakisphosphate + myo-inositol-1,2,5,6 tetrakisphosphate + phosphate

Dvorakova, J. Phytase: source, preparation and exploitation (1998), Folia Microbiol. (Praha), 43, 323-338.
Organisms: Aspergillus carbonarius, Aspergillus carneus, Aspergillus oryzae, Aspergillus sp., Candida tropicalis, Citrobacter freundii, Debaryomyces castellii, Escherichia coli, Klebsiella aerogenes, Klebsiella sp., Kluyveromyces marxianus, Mucor sp., Neurospora sp., Paramecium sp., Penicillium camemberti, Penicillium sp., Rhizopus microsporus var. oligosporus, Saccharomyces cerevisiae, Schwanniomyces castellii, Torulopsis candida, Aspergillus fumigatus, Aspergillus niger, Aspergillus niger 92, Aspergillus niger IIIAn/8, Aspergillus niger NRRL 3135, Aspergillus terreus, Raoultella terrigena, Bacillus subtilis, Klebsiella oxytoca, Klebsiella oxytoca MO-3
Protein: The enzyme may be a 3-phytase (EC 3.1.3.8), or a 4-phytase (synonym 6-phytase, EC 3.1.3.26). The product of the hydrolysis of myo-inositol hexakisphosphate to 1D-myo-inositol 1,2,4,5,6-pentakisphosphate or alternatively 1D-myo-inositol 1,2,3,5,6-pentakisphosphate has not been identified. [Aspergillus carbonarius, Aspergillus carneus, Aspergillus oryzae, Aspergillus sp., Candida tropicalis, Citrobacter freundii, Debaryomyces castellii, Escherichia coli, Klebsiella aerogenes, Klebsiella sp., Kluyveromyces marxianus, Mucor sp., Neurospora sp., Paramecium sp., Penicillium camemberti, Penicillium sp., Rhizopus microsporus var. oligosporus, Saccharomyces cerevisiae, Schwanniomyces castellii, Torulopsis candida]; var. natto [Bacillus subtilis]; The enzyme may be a 3-phytase (EC 3.1.3.8), or a 4-phytase (synonym 6-phytase, EC 3.1.3.26). The product of the hydrolysis of myo-inositol hexakisphosphate to 1D-myo-inositol 1,2,4,5,6-pentakisphosphate or alternatively 1D-myo-inositol 1,2,3,5,6-pentakisphosphate has not been identified.; MO-3 [Klebsiella oxytoca]; MO-3 [Klebsiella oxytoca MO-3]
Substrates and products: myo-inositol hexakisphosphate + H2O -> 1-L-myo-inositol 1,2,4,5,6-pentakisphosphate + myo-inositol-1,2,5,6 tetrakisphosphate + phosphate [Bacillus subtilis, Escherichia coli, Saccharomyces cerevisiae, Aspergillus niger, Klebsiella aerogenes, Candida tropicalis, Kluyveromyces marxianus, Torulopsis candida, Citrobacter freundii, Neurospora sp., Aspergillus oryzae, Aspergillus terreus, Raoultella terrigena, Aspergillus sp., Penicillium sp., Aspergillus fumigatus, Penicillium camemberti, Aspergillus carbonarius, Klebsiella oxytoca, Mucor sp., Aspergillus carneus, Rhizopus microsporus var. oligosporus, Debaryomyces castellii, Schwanniomyces castellii, Paramecium sp., Aspergillus niger 92, Aspergillus niger NRRL 3135, Aspergillus niger IIIAn/8, Klebsiella oxytoca MO-3]
KM: 0.04 mM for myo-inositol hexakisphosphate [Bacillus subtilis, Schwanniomyces castellii]; 0.04 mM for myo-inositol hexakisphosphate (strain NRRL 3135) [Aspergillus niger]; 0.13 mM for myo-inositol hexakisphosphate [Escherichia coli]; 0.15 mM for myo-inositol hexakisphosphate [Rhizopus microsporus var. oligosporus]; 0.25 mM for myo-inositol hexakisphosphate [Citrobacter freundii]; 0.3 mM for myo-inositol hexakisphosphate [Raoultella terrigena]; 0.35 mM for myo-inositol hexakisphosphate [Aspergillus carbonarius]; 0.39 mM for myo-inositol hexakisphosphate [Aspergillus niger]; 0.44 mM for myo-inositol hexakisphosphate (strain 92) [Aspergillus niger]; 0.48 mM for myo-inositol hexakisphosphate (strain IIIAn/8) [Aspergillus niger]; 0.5 mM for myo-inositol hexakisphosphate (Bacillus subtilis var. natto) [Bacillus subtilis]
Localisation: extracellular [Bacillus subtilis, Aspergillus niger, Candida tropicalis, Kluyveromyces marxianus, Torulopsis candida, Neurospora sp., Aspergillus oryzae, Aspergillus terreus, Aspergillus sp., Penicillium sp., Aspergillus fumigatus, Penicillium camemberti, Mucor sp., Aspergillus carneus, Rhizopus microsporus var. oligosporus, Debaryomyces castellii]; intracellular [Escherichia coli, Citrobacter freundii, Raoultella terrigena, Klebsiella sp., Klebsiella oxytoca]
Molecular weight: 36000-38000 Da (Bacillus subtilis var. natto) [Bacillus subtilis]; 36500 Da [Bacillus subtilis]; 40000 Da [Raoultella terrigena]; 42000 Da [Escherichia coli]; 60000-81000 Da [Penicillium camemberti]; 80000 Da [Aspergillus niger]; 85000-100000 Da (strain NRRL3135) [Aspergillus niger]; 100000 Da (strain 92) [Aspergillus niger]; 200000 Da [Aspergillus niger]; 214000 Da [Aspergillus terreus]; 490000 Da [Klebsiella oxytoca]; 700000 Da (high molecular weight form, gel filtration) [Klebsiella aerogenes]
pH optimum: 2.7 (and a second optimum at pH 5.0) [Citrobacter freundii]; 3 [Aspergillus niger, Penicillium camemberti]; 4.4 [Schwanniomyces castellii]; 4.5 [Escherichia coli, Klebsiella aerogenes, Aspergillus terreus, Rhizopus microsporus var. oligosporus]; 4.7 [Aspergillus carbonarius]; 5 [Aspergillus niger, Raoultella terrigena, Aspergillus fumigatus]; 5 (and a second optimum which is lower at pH 2.7) [Citrobacter freundii]; 5-6 [Neurospora sp., Klebsiella oxytoca]; 5.5 [Aspergillus niger, Aspergillus oryzae, Aspergillus terreus]; 5.6 [Aspergillus carneus, Rhizopus microsporus var. oligosporus]; 6-6.5 [Aspergillus fumigatus]; 6-6.5 (var. natto) [Bacillus subtilis]; 7-7.5 [Bacillus subtilis]
Temperature optimum: 40 °C [Aspergillus carneus]; 45 °C [Penicillium camemberti]; 50 °C [Aspergillus oryzae]; 52 °C [Citrobacter freundii]; 53 °C [Aspergillus carbonarius]; 55 °C [Bacillus subtilis, Escherichia coli, Aspergillus niger, Klebsiella oxytoca, Rhizopus microsporus var. oligosporus]; 58 °C [Aspergillus niger, Raoultella terrigena]; 60 °C [Neurospora sp., Aspergillus fumigatus]; 60 °C (var. natto) [Bacillus subtilis]; 70 °C [Aspergillus terreus]; 77 °C [Klebsiella oxytoca]
Application: nutrition (addition of Aspergillus niger phytase to the flour containing wheat bran increases iron absorption in humans) [Aspergillus niger]

Wyss, M.; Pasamontes, L.; Remy, R.; Kohler, J.; Kusznir, E.; Gadient, M.; Muller, F.; van Loon, A.P.G.M. Comparison of the thermostability properties of three acid phosphatases from molds: Aspergillus fumigatus phytase, A. niger phytase, and A. niger PH 2.5 acid phosphatase (1998), Appl. Environ. Microbiol., 64, 4446-4451.
Organisms: Aspergillus fumigatus, Aspergillus niger, Aspergillus niger T213
Substrates and products: myo-inositol hexakisphosphate + H2O -> 1-L-myo-inositol 1,2,4,5,6-pentakisphosphate + myo-inositol-1,2,5,6 tetrakisphosphate + phosphate [Aspergillus niger, Aspergillus fumigatus, Aspergillus niger T213]
Thermal stability: 50 °C (20 min, about 15% loss of activity) [Aspergillus niger]; 55 °C (irreversible conformational change with loss in enzymatic activity of 70-80%) [Aspergillus niger]; 70 °C (about 75% loss of activity) [Aspergillus niger]
Renaturation: after heat denaturation at temperatures up to 90°C the enzyme refolds completely into a nativelike, fully active conformation. Capacity of the enzyme to refold properly after heat denaturation may favorably affect its pelleting stability [Aspergillus fumigatus]

Tomschy, A.; Brugger, R.; Lehmann, M.; Svendsen, A.; Vogel, K.; Kostrewa, D.; Lassen, S.F.; Burger, D.; Kronenberger, A.; van Loon, A.P.; Pasamontes, L.; Wyss, M. Engineering of phytase for improved activity at low pH (2002), Appl. Environ. Microbiol., 68, 1907-1913.
Organisms: Aspergillus fumigatus
Protein: The enzyme may be a 3-phytase (EC 3.1.3.8), or a 4-phytase (synonym 6-phytase, EC 3.1.3.26). The product of the hydrolysis of myo-inositol hexakisphosphate to 1D-myo-inositol 1,2,4,5,6-pentakisphosphate or alternatively 1D-myo-inositol 1,2,3,5,6-pentakisphosphate has not been identified.
Substrates and products: 3-phosphoglycerate + H2O -> glycerate + phosphate; 4-nitrophenylphosphate + H2O -> 4-nitrophenol + phosphate; beta-glycerophosphate + H2O -> glycerol + phosphate; myo-inositol hexakisphosphate + H2O -> ? + phosphate; phenyl phosphate -> phenol + phosphate; phosphoenolpyruvate + H2O -> pyruvate + phosphate
Variants: G277K (mutation increases the activity of the enzyme at pH 2.8-3.4. Mutation decreases the relative activity at pH values of above 6.3); K68A (mutation decreases the pH optimum with phytate as substrate by 0.5 to 1.0 unit, with either no change or even a slight increase in maximum specific activity); Q27L (mutation increases the specific activity mainly around pH 6.5, while the increase is much smaller in the pH range 2 to 5, the pH that seems most relevant for maximal performance of the enzyme in animals. Decreasing the negative surface charge of the Aspergillus fumigatus Q27L phytase mutant by glycinamidylation of the surface carboxy groups (of Asp and Glu residues) lowers the pH-optimum by ca. 0.5 unit but also results in 70-75% inactivation of the enzyme); S140Y/D141G (mutation decreases the pH optimum with phytate as substrate by 0.5 to 1.0 unit, with either no change or even a slight increase in maximum specific activity); Y282H (mutation increases the activity of the enzyme at pH 2.8-3.4. Mutation decreases the relative activity at pH values of above 6.3)
pH optimum: 4.5 (Q27T mutant enzyme, 4-nitrophenyl phosphate as substrate); 5 (Y27T/K68A mutant enzyme, 4-nitrophenyl phosphate as substrate, mutant enzyme Q27T/K68A with phytate as substrate); 5.5 (Y27T/K68A mutant enzyme, phytate as substrate, mutant enzyme Q27T with phytate as substrate); 6.5 (Q27T mutant enzyme, phytate as substrate)
pH range: 3.5-5.5 (pH 3.5: about 65% of maximal activity, pH 5.5: about 60% of maximal activity, Y27T/K68A mutant enzyme, 4-nitrophenyl phosphate as substrate); 3.5-5.5 (pH 3.5: about 75% of maximal activity, pH 5.5: about 45% of maximal activity, Q27T mutant enzyme, 4-nitrophenyl phosphate as substrate); 4-7 (pH 4.0: about 50% of maximal activity, pH 7.0: about 45% of maximal activity, Y27T/K68A mutant enzyme, phytate as substrate); 4-7.5 (pH 4.0: about 45% of maximal activity, pH 7.5: about 45% of maximal activitry, Q27T mutant enzyme, phytate as substrate)
Application: agriculture (since monogastric animals virtually lack phytase activity in their digestive tract, phytic acid phosphorus is metabolically unavailable to these animals. The problem can be circumvented by supplementation of the feed with a recombinantly produced phytase that has a pH activity profile ideally suited for maximal activity in the digestive tract of either pigs or poultry)

Tye, A.J.; Siu, F.K.Y.; Leung, T.Y.C.; Lim, B.L. Molecular cloning and the biochemical characterization of two novel phytases from B. subtilis 168 and B. licheniformis (2002), Appl. Microbiol. Biotechnol., 59, 190-197.
Organisms: Bacillus licheniformis, Bacillus subtilis
Protein: phyL (Q8KTX7) (The enzyme may be a 3-phytase (EC 3.1.3.8), or a 4-phytase (synonym 6-phytase, EC 3.1.3.26). The product of the hydrolysis of myo-inositol hexakisphosphate to 1D-myo-inositol 1,2,4,5,6-pentakisphosphate or alternatively 1D-myo-inositol 1,2,3,5,6-pentakisphosphate has not been identified.) [Bacillus licheniformis]
Substrates and products: myo-inositol hexakisphosphate + H2O -> ? + phosphate [Bacillus subtilis, Bacillus licheniformis]
Source tissue: culture medium (recombinant enzyme in culture medium of Bacillus subtilis) [Bacillus licheniformis]
Subunits: x * 47000, SDS-PAGE [Bacillus licheniformis]; x * 44000, SDS-PAGE [Bacillus subtilis]
Molecular weight: 44000 Da (x * 44000, SDS-PAGE) [Bacillus subtilis]; 47000 Da (x * 47000, SDS-PAGE) [Bacillus licheniformis]
pH optimum: 6 (broad) [Bacillus subtilis, Bacillus licheniformis]
Temperature optimum: 55 °C [Bacillus subtilis]; 65 °C [Bacillus licheniformis]
Temperature range: 37-65 °C (37°C: about 40% of maximal activity, 65°C: about 40% of maximal activity) [Bacillus subtilis]; 45-70 °C (45°C: 45% of maximal activity, 70°C: about 55% of maximal activity) [Bacillus licheniformis]
pI: 5 (two-dimensional electrophoresis) [Bacillus subtilis]; 5.1 (two-dimensional electrophoresis) [Bacillus licheniformis]
Thermal stability: 70 °C (10 min, about 15% loss of activity, in presence of 1 mM Ca2+) [Bacillus licheniformis]; 70 °C (10 min, about 70% loss of activity, with 1 mM Ca2+) [Bacillus subtilis]; 75 °C (10 min, about 35% loss of activity, in presence of 1 mM Ca2+) [Bacillus licheniformis]; 75 °C (10 min, about 65% loss of activity, with 1 mM Ca2+) [Bacillus subtilis]; 80 °C (10 min, about 35% loss of activity, in presence of 1 mM Ca2+) [Bacillus licheniformis]; 80 °C (10 min, about 60% loss of activity, with 1 mM Ca2+) [Bacillus subtilis]; 85 °C (10 min, about 30% loss of activity, in presence of 1 mM Ca2+) [Bacillus licheniformis]; 85 °C (10 min, about 45% loss of activity, with 1 mM Ca2+) [Bacillus subtilis]; 90 °C (10 min, about 30% loss of activity, in presence of 1 mM Ca2+) [Bacillus licheniformis]; 90 °C (10 min, about 65% loss of activity, with 1 mM Ca2+) [Bacillus subtilis]; 95 °C (about 40% loss of activity after 15 min, about 60% loss of activity after 30 min, in presence of 5 mM ca2+) [Bacillus licheniformis]; 95 °C (about 55% loss of activity after 15 min, about 75% loss of activity after 30 min, with 5 mM Ca2+) [Bacillus subtilis]
Cloning: overexpression in Bacillus subtilis using a PHI105MU331 prophage vector system [Bacillus licheniformis]